Saccharomyces cerevisiae S288C: enzymatic reactions outside pathways, EC 4.3

Source: YeastPathways

Reactions:
- (3S)-3-hydroxy-L-aspartate <=> oxaloacetate + ammonium (EC 4.3.1.16; 4.3.1.16-RXN)
   enzyme: Serine Racemase, encoded by SRY1 (YKL218C)
- canavaninosuccinate <=> L-canavanine + fumarate (EC 4.3.2.1; RXN-22)
   enzyme: argininosuccinate lyase, encoded by ARG4 (YHR018C)
- glutathione => L-cysteinylglycine + 5-oxo-L-proline (EC 4.3.2.7; RXN-19024)
   enzyme: glutathione-specific gamma-glutamylcyclotransferase, encoded by GCG1 (YER163C); Km glutathione 1500 µM; kcat glutathione 0.846667 /s; evidence: experimental, PMID 27913623, 23070364
- aldehydo-D-ribose 5-phosphate + D-glyceraldehyde 3-phosphate + L-glutamine => H+ + pyridoxal 5'-phosphate + L-glutamate + phosphate + 3 H2O (EC 4.3.3.6; RXN-11322)
   enzyme: pyridoxal 5'-phosphate synthase, gene not recorded; evidence: experimental, PMID 14764090, 12271461, 12649274
   enzyme: pyridoxal 5'-phosphate synthase, gene not recorded; evidence: experimental, PMID 30498136
   enzyme: pyridoxal 5'-phosphate synthase, encoded by SNO1 (YMR095C) + SNZ1 (YMR096W); Km D-glyceraldehyde 3-phosphate 300 µM, aldehydo-D-ribose 5-phosphate 110 µM; evidence: experimental, PMID 19523954, 20919991
- D-serine => pyruvate + ammonium (EC 4.3.1.18; DSERDEAM-RXN)
   enzyme: D-serine dehydratase, encoded by DSD1 (YGL196W); cofactors: pyridoxal 5'-phosphate; evidence: experimental, PMID 17869212
- L-serine => pyruvate + ammonium (EC 4.3.1.17; 4.3.1.17-RXN)
   enzyme: L-serine/L-threonine ammonia-lyase, encoded by CHA1 (YCL064C)
